Possible Homo sapiens genes, matched automatically to the figure's text: RHOA, MAPK14, ROCK1, PTK2, MLC1, ROCK2, MAPK12, MAPK13, MAPK3, MAPK11, MAPK1

Caption: Proposed signal pathway by which repetitive deformation may induce intestinal epithelial cell migration. The cartoon summarizes a proposed signaling pathway for the stimulation of intestinal epithelial cell migration across fibronectin by repetitive deformation. The scheme is based on the results from our previous studies on the same system, some of which we have reconfirmed here (broken lines), taken together with entirely new results from the present study (solid lines).
Paper: Role of RhoA and its effectors ROCK and mDia1 in the modulation of deformation-induced FAK, ERK, p38, and MLC motogenic signals in human Caco-2 intestinal epithelial cells. Lakshmi S. Chaturvedi, et al. Am J Physiol Cell Physiol. 2011 Nov;301(5):C1224-C1238. PMC3213924, Fig. 10
Pathway figure: Proposed signal pathway by which repetitive deformation may induce intestinal epithelial cell migration
